# PML (PML nuclear body scaffold)

Organism: Homo sapiens
Source: UbiBrowser, known E3 ligase substrates

E3 family: RING

Substrates (1):
- H3C12 (H3 clustered histone 12): PMID 29471350
